RUNX3: pathway-derived functional interactions
Reactome functional interaction network. Organism: Homo sapiens.

- RUNX3 acts on [catalysis, shared input] RPS27A, UBA52, UBB, UBC.
- RUNX3 inhibits (-) [inhibition, same complex, shared input] CTNNB1.
- RUNX3 is acted on by [activation] KRAS, TGFB1.
- RUNX3 is acted on by [catalysis] ADRM1, PSMA1, PSMA2, PSMA3, PSMA4, PSMA5, PSMA6, PSMA7, PSMB1, PSMB2, PSMB3, PSMB4, PSMB5, PSMB6, PSMB7, PSMC1, PSMC2, PSMC3, PSMC4, PSMC5, PSMC6, PSMD1, PSMD11, PSMD12, PSMD13, PSMD14, PSMD2, PSMD3, PSMD6, PSMD7, PSMD8, SEM1, SMURF1, SMURF2.
- RUNX3 is acted on by [expression control] BATF, BCL11A, BCL3, CTCF, E2F6, EBF1, EGR1, IRF4, MEF2A, MEF2C, NFKB1, PAX5, PBX3, POU2F2, RAD21, RXRA, SIX5, SP1, SPI1, SRF, STAT3, TBP, TCF12, USF2, YY1, ZBTB33, ZEB1.
- RUNX3 is functionally linked, without direction, to [expression control, inhibition, same complex, shared input] EP300.
- RUNX3 is functionally linked, without direction, to [same complex, same reaction, shared input] TCF7L2, TEAD1, TEAD4, YAP1.
- RUNX3 is functionally linked, without direction, to [same complex, shared input] BRD2, CBFB, CCND1, CREBBP, FOXO3, HDAC4, KAT2B, MAML1, MAML2, MAML3, MDM2, NOTCH1, RBPJ, SMAD3, SMAD4, SNW1, TP53, ZFHX3.
- RUNX3 is functionally linked, without direction, to [same reaction] CREB1, LEF1, TEAD2, TEAD3.
- RUNX3 is inhibited by (-) [inhibition, same complex, shared input] SRC.
- RUNX3 is inhibited by (-) [inhibition] CDKN2A.